LPS core biosynthesis in Xanthomonas campestris pv. campestris (strain B100)

Class: Bacterial outer membrane biogenesis

Member: 3-deoxy-D-manno-octulosonic acid kinase, gene kdkA (xcc-b100_3366), UniProt B0RTE2, EC 2.7.1.166
  an alpha-Kdo-(2->6)-lipid IVA + ATP = a 4-O-phospho-alpha-Kdo-(2->6)-lipid IVA + ADP + H(+) [RHEA:74271]
  Location: Cell inner membrane; Peripheral membrane protein; Cytoplasmic side
  Evidence for the pathway: by sequence model
